EC 2.7.11.16: [G-protein-coupled receptor] kinase

Reaction catalysed:
- [G protein-coupled receptor] + ATP = [G protein-coupled receptor]-phosphate + ADP + H(+)
Other names: GPCRK; GPCR kinase; G protein-coupled receptor kinase
Comments:
- All members of this enzyme subfamily possess a highly conserved binding site for 1-phosphatidylinositol 4,5-bisphosphate.
- (cf. EC 2.7.11.14 and EC 2.7.11.15).
Class: Transferases (EC 2.-.-.-) > Transferring phosphorus-containing groups (EC 2.7.-.-) > Protein-serine/threonine kinases (EC 2.7.11.-)
Rhea reactions: [G protein-coupled receptor] + ATP = [G protein-coupled receptor]-phosphate + ADP + H(+) (RHEA:12008)

Swiss-Prot proteins (25 in 9 organisms):
- Bos taurus (Bovine): GRK2 (P21146), GRK3 (P26818), GRK5 (P43249)
- Caenorhabditis briggsae: grk-1 (Q622Z7)
- Caenorhabditis elegans: grk-1 (Q09537), grk-2 (Q09639)
- Didelphis virginiana (North American opossum) (Didelphis marsupialis virginiana): GRK2 (O97627)
- Drosophila melanogaster (Fruit fly): Gprk1 (P32865), Gprk2 (P32866)
- Homo sapiens (Human): GRK2 (P25098), GRK3 (P35626), GRK4 (P32298), GRK5 (P34947), GRK6 (P43250)
- Mesocricetus auratus (Golden hamster): GRK2 (Q64682)
- Mus musculus (Mouse): Grk2 (Q99MK8), Grk3 (Q3UYH7), Grk4 (O70291), Grk5 (Q8VEB1), Grk6 (O70293)
- Rattus norvegicus (Rat): Grk2 (P26817), Grk3 (P26819), Grk4 (P70507), Grk5 (Q62833), Grk6 (P97711)
